Fungal PKS-NRPSs containing the Dieckman cyclase (DKC) releasing domain
Unraveling polyketide synthesis in members of the genus Aspergillus. Yi-Ming Chiang, et al. Appl Microbiol Biotechnol. ;86(6):1719-1736. PMC3110678, Fig. 13

Fungal PKS-NRPSs containing the Dieckman cyclase (DKC) releasing domain. a Two possible product release mechanisms in cAATrp (50) formation in the CPA (49) biosynthetic pathway. Dieckman cyclization/releasing (pathway A) and reductive releasing/cyclization/reoxidation (pathway B). b Major compounds isolated from A. oryzae M-2-3 transformed to express tenS (52–54) or to co-express tenS and orf3 (55). c Proposed biosynthesis and production of aspyridones (56 and 57) after activation of the regulator in apd gene cluster
